Selenocysteinyl-tRNA(Sec) biosynthesis in Xanthomonas campestris pv. campestris (strain 8004)

Class: Aminoacyl-tRNA biosynthesis

Sub-pathway: L-seryl-tRNA(Sec) from L-serine and tRNA(Sec)
Step 1 of 1: Serine--tRNA ligase, gene serS (XC_2640), UniProt Q4UTD4, EC 6.1.1.11
  tRNA(Ser) + L-serine + ATP = L-seryl-tRNA(Ser) + AMP + diphosphate + H(+) [RHEA:12292]
  tRNA(Sec) + L-serine + ATP = L-seryl-tRNA(Sec) + AMP + diphosphate + H(+) [RHEA:42580]
  Location: Cytoplasm
  Function: Catalyzes the attachment of serine to tRNA(Ser). Is also able to aminoacylate tRNA(Sec) with serine, to form the misacylated tRNA L-seryl-tRNA(Sec), which will be further converted into selenocysteinyl-tRNA(Sec).
  Evidence for the pathway: by sequence model
